MNXR156890: Exchange reaction for Losartan-M2 in hepatic vein

Reaction: Losartan-M2 [side 1] = Losartan-M2 [side 2]
Mass and charge balanced. Transport between compartments.
Compounds:
- Losartan-M2 (MNXM744776; biggM:lstnm2), C22H23ClN6O2, charge 0, SMILES CC(O)CCC1=NC(Cl)=C(CO)N1CC1=CC=C(C2=CC=CC=C2C2=NN=NN2)C=C1

The same reaction in each source database:
- BiGG EX_lstnm2_e (Exchange reaction for Losartan-M2 in hepatic vein): Losartan-M2 [model boundary] = Losartan-M2 [extracellular]
- BiGG LSTNM2itr: Losartan-M2 [endoplasmic reticulum] = Losartan-M2 [cytosol]
- BiGG LSTNM2tev (Efflux of Losartan-M2 into hepatic vein): Losartan-M2 [extracellular] = Losartan-M2 [cytosol]
